CCL7 (chemokine (C-C motif) ligand 7)
Signalling relations curated in SPIKE. Organism: Homo sapiens.

Interacts with: FEZ1 (IP) [PMID 16169070]; TLE5 (IP) [PMID 16169070, 16713569]